flupyradifurone
Ovis aries, Comparative Toxicogenomics Database, MeSH C000606086

Interactions in context:
- 3-(6-isobutyl-9-methoxy-1,4-dioxo-1,2,3,4,6,7,12,12a-octahydropyrazino(1',2'-1,6)pyrido(3,4-b)indol-3-yl)propionic acid tert-butyl ester inhibits the reaction [ABCG2 protein results in increased transport of flupyradifurone] (PMID 37011773)
- ABCG2 protein results in increased transport of flupyradifurone (PMID 37011773)
